Compound: Cularidine
KEGG compound C09400

Properties
Formula: C19H21NO4
Exact mass: 327.1471
Mol weight: 327.37

Cross-references
CAS: 5140-50-1
PubChem: 11591
ChEBI: 3956
KNApSAcK: C00001840
J-GLOBAL: J13.437F
